EC 1.1.1.37: (S)-malate dehydrogenase (NAD+, oxaloacetate-forming) (BRENDA) (part 5 of 11)
Reaction: (S)-malate + NAD+ = oxaloacetate + NADH + H+

Eprintsev, A.T.; Falaleeva, M.I.; Klimova, M.A.; Parfenova, N.V. Isolation and properties of malate dehydrogenase from meso- and thermophilic bacteria (2006), Appl. Biochem. Microbiol., 42, 241-245.
Organisms: Macromonas bipunctata, Macromonas bipunctata D-405, Vulcanithermus mediatlanticus
Protein: DSM 14978 [Vulcanithermus mediatlanticus]
Substrates and products: oxaloacetate + NADH + H+ <=> (S)-malate + NAD+ [Macromonas bipunctata, Vulcanithermus mediatlanticus, Macromonas bipunctata D-405]
Cofactors: NAD+ [Macromonas bipunctata, Vulcanithermus mediatlanticus]; NADH [Macromonas bipunctata, Vulcanithermus mediatlanticus]
KM: 0.0266 mM for NADH (pH 7.8, 25°C) [Macromonas bipunctata]; 0.042 mM for NADH (pH 7.8, 25°C) [Vulcanithermus mediatlanticus]; 0.0476 mM for oxaloacetate (pH 7.8, 25°C) [Vulcanithermus mediatlanticus]; 0.053 mM for oxaloacetate (pH 7.8, 25°C) [Macromonas bipunctata]; 0.263 mM for NAD+ (pH 9.0, 25°C) [Macromonas bipunctata]; 0.4 mM for NAD+ (pH 9.0, 25°C) [Vulcanithermus mediatlanticus]; 0.645 mM for (S)-malate (pH 9.0, 25°C) [Macromonas bipunctata]; 1.67 mM for (S)-malate (pH 9.0, 25°C) [Vulcanithermus mediatlanticus]
Specific activity: 5 µmol/min/mg [Vulcanithermus mediatlanticus]; 26.9 µmol/min/mg [Macromonas bipunctata]
Subunits: dimer (2 * 45000, SDS-PAGE) [Macromonas bipunctata]; dimer (2 * 58000, SDS-PAGE) [Vulcanithermus mediatlanticus]
Molecular weight: 45000 Da (2 * 45000, SDS-PAGE) [Macromonas bipunctata]; 58000 Da (2 * 58000, SDS-PAGE) [Vulcanithermus mediatlanticus]; 92000 Da (gel filtration) [Macromonas bipunctata]; 128000 Da (gel filtration) [Vulcanithermus mediatlanticus]
pH optimum: 6.7 (reduction of oxaloacetate) [Vulcanithermus mediatlanticus]; 7.7 (reduction of oxaloacetate) [Macromonas bipunctata]; 8.5 (oxidation of malate) [Vulcanithermus mediatlanticus]; 10.2 (oxidation of malate) [Macromonas bipunctata]
Temperature optimum: 53 °C [Macromonas bipunctata]; 82 °C [Vulcanithermus mediatlanticus]
Thermal stability: 47 °C (complete inactivation) [Macromonas bipunctata]; 50 °C (15 min, stable) [Vulcanithermus mediatlanticus]; 60 °C (15 min, about 25% loss of activity) [Vulcanithermus mediatlanticus]; 70 °C (15 min, about 50% loss of activity) [Vulcanithermus mediatlanticus]; 80 °C (15 min, about 70% loss of activity) [Vulcanithermus mediatlanticus]; 85 °C (1 min, complete loss of activity) [Vulcanithermus mediatlanticus]
Application: analysis (use of the thermostable enzyme from Vulcanithermus medioatlanticu DSM 14978 opens broad possibilities for the application of malate dehydrogenase as an analytical reagent and creation on biosensors for biochemical and cliniucal tests) [Vulcanithermus mediatlanticus]

Jaindl, M.; Popp, M. Cyclitols protect glutamine synthetase and malate dehydrogenase against heat induced deactivation and thermal denaturation (2006), Biochem. Biophys. Res. Commun., 345, 761-765.
Organisms: Sus scrofa
Source tissue: heart
Thermal stability: 0.4 M myo-inositol raises the Tm-value of the enzyme by 3.4°C, pinitol increases Tm by 3.8°C, glucose has no effect

Tomita, T.; Fushinobu, S.; Kuzuyama, T.; Nishiyama, M. Structural basis for the alteration of coenzyme specificity in a malate dehydrogenase mutant (2006), Biochem. Biophys. Res. Commun., 347, 502-508.
Organisms: Thermus thermophilus
Protein: mdh (P10584) (wild-type enzyme and mutant EX7 (with altered coenzyme specificity from NADH towards NADPH))
Substrates and products: oxaloacetate + NADPH + H+ <=> (S)-malate + NADP+
Cofactors: NADH; NADPH (mutant EX7 with altered coenzyme specificity from NADH towards NADPH)
KM: 0.0024 mM for NADH (30°C, pH 7.0, wild-type enzyme); 0.003 mM for oxaloacetate (30°C, pH 7.0, wild-type enzyme, cofactor NADH); 0.0426 mM for NADPH (30°C, pH 7.0, wild-type enzyme); 0.74 mM for oxaloacetate (30°C, pH 7.0, wild-type enzyme, cofactor NADPH)
Crystal structure: mutant EX7 (with altered coenzyme specificity from NADH towards NADPH) in complex with NADPH or NADH, 2.0 A resolution

Eprintsev, A.T.; Falaleeva, M.I.; Parfyonova, N.V. Malate dehydrogenase from the thermophilic bacterium Vulcanithermus medioatlanticus (2005), Biochemistry, 70, 1027-1030.
Organisms: Vulcanithermus mediatlanticus
Substrates and products: (S)-malate + NAD+ <=> oxaloacetate + NADH + H+; malate + NAD+ -> oxaloacetate + NADH + H+
Metals and ions: Ba2+ (4-40 mM, activates); Ca2+ (4-40 mM, activates); Mg2+ (4-40 mM, activates)
Inhibitors (-): citrate (competitive with respect to oxaloacetate); Mn2+ (2-40 mM); oxaloacetate; Zn2+ (0.05-0.5 mM)
Ki: 0.0205 mM for citrate; 0.37 mM for Zn2+; 2.1 mM for oxaloacetate; 2.5 mM for Mn2+
KM: 0.0014 mM for NADH; 0.048 mM for oxaloacetate; 0.4 mM for NAD+; 1.7 mM for malate
Specific activity: 6.94 µmol/min/mg
Subunits: x * 55000, SDS-PAGE
Molecular weight: 55000 Da (x * 55000, SDS-PAGE); 128000 Da (gel filtration)
pH optimum: 6.7 (reduction of oxaloacetate); 8.5 (oxidation of malate)
Temperature optimum: 82 °C
Temperature range: 60-90 °C (60°C: about 45% of maximal activity, 90°C: about 60% of maximal activity)
Thermal stability: 50 °C (15 min, stable); 60 °C (15 min, about 25% loss of activity); 70 °C (15 min, about 50% loss of activity); 80 °C (15 min, about 70% loss of activity); 85 °C (1 min, complete loss of activity)

Eprintsev, A.T.; Falaleeva, M.I.; Klimova, M.A.; Kompantseva, E.I. Physicochemical properties of malate dehydrogenase from the bacterium Rhodopseudomonas palustris strain f8pt (2006), Biochemistry, 71, 692-695.
Organisms: Rhodopseudomonas palustris, Rhodopseudomonas palustris f8pt
Natural substrates and products: the dimeric isoform of the enzyme is responsible for Krebs cycle function and the tetrameric isoform is involved in functioning of the glyoxylate cycle [Rhodopseudomonas palustris, Rhodopseudomonas palustris f8pt]
Substrates and products: oxaloacetate + NADH + H+ <=> (S)-malate + NAD+ [Rhodopseudomonas palustris, Rhodopseudomonas palustris f8pt]
KM: 0.017 mM for NADH (pH 8.0, 25°C, tetrameric enzyme form) [Rhodopseudomonas palustris]; 0.022 mM for oxaloacetate (pH 8.0, 25°C, tetrameric enzyme form) [Rhodopseudomonas palustris]; 0.023 mM for NADH (pH 8.0, 25°C, dimeric enzyme form) [Rhodopseudomonas palustris]; 0.03 mM for oxaloacetate (pH 8.0, 25°C, dimeric enzyme form) [Rhodopseudomonas palustris]; 0.085 mM for NAD+ (pH 9.0, 25°C, dimeric enzyme form) [Rhodopseudomonas palustris]; 0.27 mM for NAD+ (pH 9.0, 25°C, tetrameric enzyme form) [Rhodopseudomonas palustris]; 0.53 mM for (S)-malate (pH 9.0, 25°C, dimeric enzyme form) [Rhodopseudomonas palustris]; 0.555 mM for (S)-malate (pH 9.0, 25°C, tetrameric enzyme form) [Rhodopseudomonas palustris]
Specific activity: 1.55 µmol/min/mg (tetrameric enzyme form) [Rhodopseudomonas palustris]; 1.61 µmol/min/mg (dimeric enzyme form) [Rhodopseudomonas palustris]
Subunits: dimer (2 * 47000, or tetramer, SDS-PAGE) [Rhodopseudomonas palustris]; tetramer (or dimer, 4 * 47000, SDS-PAGE) [Rhodopseudomonas palustris]
Molecular weight: 47000 Da (2 * 47000, or tetramer, SDS-PAGE) [Rhodopseudomonas palustris]; 47000 Da (or dimer, 4 * 47000, SDS-PAGE) [Rhodopseudomonas palustris]; 90000 Da (dimeric enzyme form, gel filtration) [Rhodopseudomonas palustris]; 180000 Da (tetrameric enzyme form, gel filtration) [Rhodopseudomonas palustris]
pH optimum: 8.9 (reduction of oxaloacetate, dimeric enzyme form) [Rhodopseudomonas palustris]; 9 (reduction of oxaloacetate, tetrameric enzyme form) [Rhodopseudomonas palustris]; 9.7 (oxidation of malate, tetrameric enzyme form) [Rhodopseudomonas palustris]; 10.2 (oxidation of malate, dimeric enzyme form) [Rhodopseudomonas palustris]

Oikawa, T.; Yamamoto, N.; Shimoke, K.; Uesato, S.; Ikeuchi, T.; Fujioka, T. Purification, characterization, and overexpression of psychrophilic and thermolabile malate dehydrogenase of a novel antarctic psychrotolerant, Flavobacterium frigidimaris KUC-1 (2005), Biosci. Biotechnol. Biochem., 69, 2146-2154.
Organisms: Flavobacterium frigidimaris, Flavobacterium frigidimaris KUC-1
Substrates and products: (S)-malate + NAD+ <=> oxaloacetate + NADH + H+ (NAD+ binds first to the enzyme and then oxaloacetate is consequently released randomly via an ordered via an ordered bi-bi mechanism) [Flavobacterium frigidimaris, Flavobacterium frigidimaris KUC-1]; (S)-malate + NADP+ => oxaloacetate + NADPH + H+ [Flavobacterium frigidimaris, Flavobacterium frigidimaris KUC-1]
Cofactors: NAD+ (the relative activity for NAD+ to that of NADP+ is about 43.9%. pro-R stereospecificity for hydrogen transfer at the C4 position of the nicotinamide moiety of the coenzyme) [Flavobacterium frigidimaris]; NADH (pro-R stereospecificity for hydrogen transfer at the C4 position of the nicotinamide moiety of the coenzyme) [Flavobacterium frigidimaris]; NADP+ (the relative activity for NAD+ to that of NADP+ is about 43.9%. No activity with NADPH) [Flavobacterium frigidimaris]
Inhibitors (-): BaCl2 (1 mM, 24.9% inhibition) [Flavobacterium frigidimaris]; CaCl2 (1 mM, 29.1% inhibition) [Flavobacterium frigidimaris]; CoCl2 (1 mM, 39% inhibition) [Flavobacterium frigidimaris]; CuCl2 (1 mM, 89.8% inhibition) [Flavobacterium frigidimaris]; EDTA (1 mM, 52.2% inhibition) [Flavobacterium frigidimaris]; HgCl2 (1 mM, complete inhibition) [Flavobacterium frigidimaris]; hydroxylamine (1 mM, 57.1% inhibition) [Flavobacterium frigidimaris]; iodoacetate (1 mM, 93.6% inhibition) [Flavobacterium frigidimaris]; MgCl2 (1 mM,34.9% inhibition) [Flavobacterium frigidimaris]; MnCl2 (1 mM, 28.6% inhibition) [Flavobacterium frigidimaris]; NEM (1 mM, complete inhibition) [Flavobacterium frigidimaris]; NiCl2 (1 mM, 36.8% inhibition) [Flavobacterium frigidimaris]; Semicarbazide (1 mM, 61.3% inhibition) [Flavobacterium frigidimaris]; ZnCl2 (1 mM, 72.6% inhibition) [Flavobacterium frigidimaris]
KM: 0.0279 mM for NAD+ (10°C, pH 10.0) [Flavobacterium frigidimaris]; 0.0286 mM for NAD+ (20°C, pH 10.0) [Flavobacterium frigidimaris]; 0.0299 mM for NAD+ (30°C, pH 10.0) [Flavobacterium frigidimaris]; 0.0382 mM for NAD+ (40°C, pH 10.0) [Flavobacterium frigidimaris]; 0.269 mM for (S)-malate (20°C, pH 10.0) [Flavobacterium frigidimaris]; 0.288 mM for (S)-malate (30°C, pH 10.0) [Flavobacterium frigidimaris]; 0.543 mM for (S)-malate (10°C, pH 10.0) [Flavobacterium frigidimaris]; 0.74 mM for (S)-malate (40°C, pH 10.0) [Flavobacterium frigidimaris]
kcat: 1.73 s-1 for NAD+ (30°C, pH 10.0) [Flavobacterium frigidimaris]; 41 s-1 for NAD+ (10°C, pH 10.0) [Flavobacterium frigidimaris]; 41.3 s-1 for (S)-malate (10°C, pH 10.0) [Flavobacterium frigidimaris]; 48.4 s-1 for (S)-malate (20°C, pH 10.0) [Flavobacterium frigidimaris]; 48.6 s-1 for NAD+ (20°C, pH 10.0) [Flavobacterium frigidimaris]; 83.2 s-1 for (S)-malate (30°C, pH 10.0) [Flavobacterium frigidimaris]; 83.4 s-1 for NAD+ (30°C, pH 10.0) [Flavobacterium frigidimaris]; 138 s-1 for (S)-malate (40°C, pH 10.0) [Flavobacterium frigidimaris]; 139 s-1 for NAD+ (40°C, pH 10.0) [Flavobacterium frigidimaris]
Specific activity: 176 µmol/min/mg [Flavobacterium frigidimaris]
Subunits: tetramer (4 * 32000, SDS-PAGE) [Flavobacterium frigidimaris]
Molecular weight: 32000 Da (4 * 32000, SDS-PAGE) [Flavobacterium frigidimaris]; 123000 Da (gel filtration) [Flavobacterium frigidimaris]
pH optimum: 8 (reduction of oxaloacetate) [Flavobacterium frigidimaris]; 10.5 (oxidation of malate) [Flavobacterium frigidimaris]
Temperature optimum: 40 °C [Flavobacterium frigidimaris]
Temperature range: 20-50 °C (20°C: about 55% of maximal activity, 50°C: about 50% of maximal activity) [Flavobacterium frigidimaris]
pH stability: 4-10.5 (stable) [Flavobacterium frigidimaris]
Thermal stability: 35 °C (half-life: 26 min) [Flavobacterium frigidimaris]; 40 °C (half-life: 3 min) [Flavobacterium frigidimaris]; 45 °C (half-life: 0.6 min) [Flavobacterium frigidimaris]
Cloning: expression in Escherichia coli [Flavobacterium frigidimaris]

Safonova, O.A.; Popova, T.N.; Artyukhov, V.G.; Matasova, L.V. Function of cytoplasmic NAD-dependent malate dehydrogenase from rat myocardium under conditions of ischemia (2005), Bull. Exp. Biol. Med., 140, 25-28.
Organisms: Rattus norvegicus
Substrates and products: oxaloacetate + NADH + H+ -> (S)-malate + NAD+
Cofactors: NADH
Inhibitors (-): Ca2+ (decreases activity under normal and pathological conditions); Cu2+ (0.01-0.4 mM, activity from ischemic tissue decreases more significantly compared to the control); Fe2+
KM: 0.04 mM for oxaloacetate (normal rats); 0.05 mM for oxaloacetate (ischemic rats); 0.05 mM for NADH (normal rats); 0.075 mM for NADH (ischemic rats)
Localisation: cytoplasm
Source tissue: myocardium (activity decreases 2.7times in myocardium of rats with experimental ischemia. Ischemic tissue damage is accompanied by changes in activity and kinetic and regulatory characteristics of cytoplasmic NAD-MDH from rat heart. It probably results from conformational changes in the enzyme molecule during generation and activation of reactive oxygen species of free radical processes)
pH optimum: 7-8.2 (reduiction of oxaloacetate, enzyme from ischemic rats); 7.2-7.8 (reduction of oxaloacetate, enzyme from normal rats)
Names used: NAD-MDH

Zheng, N.; Xu, J.; Wu, Z.; Chen, J.; Hu, X.; Song, L.; Yang, G.; Ji, C.; Chen, S.; Gu, S.; Ying, K.; Yu, X. Clonorchis sinensis: molecular cloning and functional expression of novel cytosolic malate dehydrogenase (2005), Exp. Parasitol., 109, 220-227.
Organisms: Clonorchis sinensis
Substrates and products: (S)-malate + NAD+ <=> oxaloacetate + NADH + H+
KM: 0.007 mM for NADH (pH 8.5, 25°C); 0.0096 mM for oxaloacetate (pH 8.5, 25°C); 0.056 mM for (S)-malate (pH 9.6, 25°C); 0.094 mM for NAD+ (pH 9.6, 25°C)
Localisation: cytosol
Cloning: cMDH is expressed in Escherichia coli M15 as a His-tagged fusion protein
Purification: recombinant protein
Names used: cMDH

Aranda, A.; Maugeri, D.; Uttaro, A.D.; Opperdoes, F.; Cazzulo, J.J.; Nowicki, C. The malate dehydrogenase isoforms from Trypanosoma brucei: subcellular localization and differential expression in bloodstream and procyclic forms (2006), Int. J. Parasitol., 36, 295-307.
Organisms: Trypanosoma brucei
Protein: mMDH (O15769)
Natural substrates and products: (S)-malate + NAD+ <=> oxaloacetate + NADH + H+ (mitochondrial enzyme, Krebs cycle); oxaloacetate + NADH <=> (S)-malate + NAD+ (cytosolic enzyme and glycosomal enzyme)
Substrates and products: oxaloacetate + NADH + H+ <=> (S)-malate + NAD+; p-hydroxyphenylpyruvate + NADH + H+ -> 2-hydroxy-3-(4-hydroxyphenyl)propanoate; phenylpyruvate + NADH + H+ -> 2-hydroxy-3-phenylpropanoate + NAD+
KM: 0.015 mM for oxaloacetate (glycosomal enzyme); 0.036 mM for NADH (glycosomal enzyme); 0.054 mM for NADH (pH 7.5, 37°C, glycosomal enzyme); 0.069 mM for oxaloacetate (glycosomal enzyme); 0.085 mM for NADH (pH 7.5, 37°C, glycosomal enzyme); 0.32 mM for NADH (glacosomal enzyme); 0.56 mM for (S)-malate (pH 7.5, 37°C, mitochondrial enzyme); 2.7 mM for p-hydroxyphenylpyruvate; 2.72 mM for (S)-malate (pH 7.5, 37°C, glycosomal enzyme)
Localisation: cytosol (cytosolic isoenzyme is the only isoform of malate dehydrogenase expressed in the bloodstream form); glycosome; mitochondrion
Source tissue: bloodstream form (the cytosolic isoenzyme is the only isoform of malate dehydrogenase expressed in the bloodstream form)
Cloning: mitochondrial and glycosomal malate dehydrogenase isoenzyme, functional expression in Escherichia coli

Fields, P.A.; Rudomin, E.L.; Somero, G.N. Temperature sensitivities of cytosolic malate dehydrogenases from native and invasive species of marine mussels (genus Mytilus): sequence-function linkages and correlations with biogeographic distribution (2006), J. Exp. Biol., 209, 656-667.
Organisms: Mytilus californianus, Mytilus galloprovincialis, Mytilus trossulus
Protein: Q3S891 [Mytilus californianus]; Q3S892 [Mytilus galloprovincialis]; Q3S893 [Mytilus trossulus]
Localisation: cytosol [Mytilus galloprovincialis, Mytilus trossulus, Mytilus californianus]
Variants: V114H (decrease in thermal stability, decrease in KM-value and kcat) [Mytilus trossulus]; V144N (decrease in thermal stability) [Mytilus trossulus]
Thermal stability: 42 °C (half-life is 20.9 min for wild-type enzyme, 19.8 min for mutant enzyme V114H and 14.2 min for mutant enzyme V114N) [Mytilus trossulus]
Names used: cMDH [Mytilus galloprovincialis, Mytilus trossulus, Mytilus californianus]

Wang, S.; Xu, Z.; Ye, X.; Rao, P. Purification and characterization of a malate dehydrogenase from Phaseolus mungo (2005), J. Food Biochem., 29, 117-131.
Organisms: Vigna mungo
Substrates and products: oxaloacetate + NADH -> (S)-malate + NAD+
KM: 0.112 mM for oxaloacetate
Specific activity: 199 µmol/min/mg
Source tissue: seed
Subunits: monomer (1 * 38000, SDS-PAGE under both nonreduced and reduced conditions)
Molecular weight: 38000 Da (1 * 38000, SDS-PAGE under both nonreduced and reduced conditions)
pH optimum: 7.2
pH range: 4.5-8 (about 50% of maximal activity at pH 4.5 and pH 8.0)
Temperature optimum: 35 °C
Temperature range: 25-50 °C (25°C: 65% of maximal activity, 50°C: about 45% of activity)
pI: 9.7 (isoelectric focusing)
Thermal stability: 40 °C (stable below); 60 °C (5 min, 78% loss of activity); 70 °C (5 min, 89% loss of activity); 80 °C (2 min, almost completely inactivated above 80°C)

Leroux, A.; Fleming-Canepa, X.; Aranda, A.; Maugeri, D.; Cazzulo, J.J.; Sanchez, M.A.; Nowicki, C. Functional characterization and subcellular localization of the three malate dehydrogenase isozymes in Leishmania spp (2006), Mol. Biochem. Parasitol., 149, 74-85.
Organisms: Leishmania major, Leishmania mexicana
Protein: Q0QW09 [Leishmania mexicana]
Substrates and products: (S)-malate + NAD+ <=> oxaloacetate + NADH + H+ [Leishmania major]; oxaloacetate + NADH + H+ -> (S)-malate + NAD+ [Leishmania mexicana]
KM: 0.027 mM for oxaloacetate (cytosolic isoenzyme) [Leishmania major]; 0.031 mM for oxaloacetate (cytosolic isoenzyme) [Leishmania mexicana]; 0.041 mM for NADH (mitochondrial isoenzyme) [Leishmania major]; 0.056 mM for oxaloacetate (mitochondrial isoenzyme) [Leishmania major]; 0.057 mM for NADH (cytosolic isoenzyme) [Leishmania mexicana]; 0.057 mM for oxaloacetate (glycosomal isoenzyme) [Leishmania major]; 0.061 mM for NADH (glycosomal isoenzyme) [Leishmania major]; 0.066 mM for NADH (cytosolic isoenzyme) [Leishmania major]; 0.069 mM for NAD+ (cytosolic isoenzyme) [Leishmania major]; 0.121 mM for NAD+ (mitochondrial isoenzyme) [Leishmania major]; 0.252 mM for NAD+ (glycosomal isoenzyme) [Leishmania major]; 1.007 mM for (S)-malate (glycosomal isoenzyme) [Leishmania major]; 3.3 mM for (S)-malate (cytosolic isoenzyme) [Leishmania major]; 15 mM for (S)-malate (mitochondrial isoenzyme) [Leishmania major]
Localisation: cytosol [Leishmania major, Leishmania mexicana]; glycosome [Leishmania major]; mitochondrion [Leishmania major]
Source tissue: promastigote [Leishmania major, Leishmania mexicana]
Subunits: x * 32000-34000, SDS-PAGE [Leishmania major, Leishmania mexicana]
pH optimum: 5.5-8.5 (reduction of oxaloacetate, cytosolioc enzyme) [Leishmania major]; 6.5 (reduction of oxaloacetate, glycosomal enzyme) [Leishmania major]; 9 (reduction of oxaloacetate, mitochondrial enzyme) [Leishmania major]
Cloning: mitochondrial, glycosomal and cytosolic isoforms are expressed in Escherichia coli [Leishmania major]

Görisch, H.; Hartl, T.; Grossebüter, W.; Stezowski, J.J. Archaebacterial malate dehydrogenases. The enzymes from the thermoacidophilic organisms Sulfolobus acidocaldarius and Thermoplasma acidophilum show A-side stereospecificity for NAD+ (1985), Biochem. J., 226, 885-888.
Organisms: Sulfolobus acidocaldarius, Thermoplasma acidophilum
Cofactors: NAD+ (A-side stereospecificity) [Sulfolobus acidocaldarius, Thermoplasma acidophilum]; NADH [Sulfolobus acidocaldarius, Thermoplasma acidophilum]

Tlapakova, T.; Krylov, V.; Macha, J. Localization, structure and polymorphism of two paralogous Xenopus laevis mitochondrial malate dehydrogenase genes (2005), Chromosome Res., 13, 699-706.
Organisms: Xenopus laevis
Protein: mdh2.L (Q6B4U5), mdh2.S (Q6GR58)
Localisation: mitochondrion
Source tissue: liver
Names used: malate dehydrogenase 2; Mdh2a; Mdh2b

Stezowski, J.J.; Englmaier, R.; Galdiga, C.; Hartl, T.; Rommel, I.; Dauter, Z.; Gärisch, H.; Grossebüter, W.; Wilson, K.; Musil, D. Preliminary X-ray crystallographic study of malate dehydrogenases from the thermoacidophilic Archaebacteria Thermoplasma acidophilum and Sulfolobus acidocaldarius (1989), J. Mol. Biol., 208, 507-508.
Organisms: Sulfolobus acidocaldarius, Thermoplasma acidophilum
Crystal structure: crystals of space group P21, resolution to 4 A [Thermoplasma acidophilum]; crystals of space groups P321, P3121 or P3,21, resolution to 5 A [Sulfolobus acidocaldarius]

Hsieh, S.; Shih, T.; Yeh, C.; Lin, C.; Chou, Y.; Lee, Y. Comparative proteomic studies on the pathogenesis of human ulcerative colitis (2006), Proteomics, 6, 5322-5331.
Organisms: Homo sapiens
Source tissue: colonic mucosa (mitochondrial malate dehydrogenase is upregulated in ulcerative colitis)
Names used: MDH2; mitochondrial malate dehydrogenase

Fujii, T.; Oikawa, T.; Muraoka, I.; Soda, K.; Hata, Y. Crystallization and preliminary X-ray diffraction studies of tetrameric malate dehydrogenase from the novel Antarctic psychrophile Flavobacterium frigidimaris KUC-1 (2007), Acta Crystallogr. Sect. F, 63, 983-986.
Organisms: Flavobacterium frigidimaris, Flavobacterium frigidimaris KUC-1
Protein: mdh (Q25QU7) [Flavobacterium frigidimaris, Flavobacterium frigidimaris KUC-1]
Natural substrates and products: (S)-malate + NAD+ <=> oxaloacetate + NADH + H+ (malate dehydrogenase is an oligomeric enzyme that catalyzes the reversible oxidation of malate to oxaloacetate in the presence of NAD+, MDH is an essential metabolic enzyme in the citric acid cycle) [Flavobacterium frigidimaris, Flavobacterium frigidimaris KUC-1]
Substrates and products: (S)-malate + NAD+ <=> oxaloacetate + NADH + H+ [Flavobacterium frigidimaris, Flavobacterium frigidimaris KUC-1]
Cofactors: NAD+ (dependent on) [Flavobacterium frigidimaris]; NADH (dependent on) [Flavobacterium frigidimaris]
Subunits: tetramer [Flavobacterium frigidimaris]
Crystal structure: tetrameric enzyme, hanging drop vapour diffusion method, 15°C, 17 mg/ml protein in 10 mM potassium phosphate buffer, pH 7.0, equilibration of the 0.002 ml protein drop against 500 ml reservoir solution consisting of 1.4 M ammonium sulfate, 5% v/v MPD, 2 mM NAD+, 50 mM sodium citrate buffer, pH 5.5, 2-3 days, X-ray diffraction structure determination and analysis at 1.8 A resolution [Flavobacterium frigidimaris]
Names used: MDH [Flavobacterium frigidimaris]

Madern, D.; Ebel, C. Influence of an anion-binding site in the stabilization of halophilic malate dehydrogenase from Haloarcula marismortui (2007), Biochimie, 89, 981-987.
Organisms: Haloarcula marismortui
Protein: mdh (Q07841)
Natural substrates and products: (S)-malate + NAD+ <=> oxaloacetate + NADH + H+
Cofactors: NAD+; NADH
Metals and ions: chloride (binding site structure analysis, structural adaptation in the halophilic protein, residue Lys205 is involved, the anion influences the oligomeric state of the enzyme, overview)
KM: kinetics; 0.012 mM for NADH (pH 8.0, 25°C, recombinant wild-type enzyme and mutant K205A); 0.13 mM for oxaloacetate (pH 8.0, 25°C, recombinant wild-type enzyme and mutant K205A)
Variants: K205A (site-directed mutagenesis, the oligomeric state of the mutant changes with the nature of the anion bound, the mutant is dimeric or tetrameric, overview); R207S/R292S (site-directed mutagenesis, the oligomeric state of the mutant changes with the nature of the anion bound, the mutant is dimeric or tetrameric, overview)
Subunits: tetramer
pH optimum: 8 (assay at, reduction reaction)
Temperature optimum: 25 °C (assay at, reduction reaction)
Cloning: expression of wild-type and mutant enzymes in Escherichia coli strain BL21(DE3)
Purification: recombinant wild-type and mutant enzymes from Escherichia coli strain BL21(DE3) by gel filtration, hydrophobic interaction chromatography using 4 M KF and 1.3 M ammonium sulfate for elution, followed by dialysis
Names used: halophilic malate dehydrogenase; MalDH

Park, J.S.; Han, K.Y.; Song, J.A.; Ahn, K.Y.; Seo, H.S.; Lee, J. Escherichia coli malate dehydrogenase, a novel solubility enhancer for heterologous proteins synthesized in Escherichia coli (2007), Biotechnol. Lett., 29, 1513-1518.
Organisms: Escherichia coli
Protein: mdh (P61889) (gene mdh)
Natural substrates and products: (S)-malate + NAD+ <=> oxaloacetate + NADH + H+
Cofactors: NAD+; NADH
Activators (+): Escherichia coli proteome response to a heatshock stress causes a 1.6-fold increase of malate dehydrogenase, even under the heat-shock condition, whereas the total number of soluble proteins decreases by about 5%
Localisation: cytoplasm
pI: 5.4 (2-dimensional electrophoresis, recombinant enzyme)
Cloning: gene mdh, expression of the enzyme in strain BL21(DE3) as soluble protein
Names used: malate dehydrogenase

Yennaco, L.J.; Hu, Y.; Holden, J.F. Characterization of malate dehydrogenase from the hyperthermophilic archaeon Pyrobaculum islandicum (2007), Extremophiles, 11, 741-746.
Organisms: Pyrobaculum islandicum
Protein: a hyperthermophilic archaeon, strain DSM 4184
Natural substrates and products: (S)-malate + NAD(P)+ <=> oxaloacetate + NAD(P)H; (S)-malate + NAD+ <=> oxaloacetate + NADH + H+
Cofactors: no activity with malate and NADP+; NAD+ (dependent on); NAD+ (preferred cofactor); NADH (dependent on); NADH (preferred cofactor); NADP+ (10% of the activity with NAD+); NADPH (10% of the activity with NADH); NADPH (less than 10% of maximal activity with NADH)
KM: activity kinetics of the native and recombinant proteins are identical; 0.015 mM for oxaloacetate (pH 8.0, 80°C); 0.015 mM for oxaloacetate (recombinant enzyme, pH 8.0, 80°C); 0.028 mM for NAD+ (recombinant enzyme, pH 8.0, 80°C); 0.086 mM for NADH (pH 8.0, 80°C); 0.086 mM for NADH (recombinant enzyme, pH 8.0, 80°C); 0.5 mM for L-malate (recombinant enzyme, pH 8.0, 80°C)
Specific activity: 7 µmol/min/mg (purified recombinant enzyme, oxidation reaction with oxaloacetate and NADPH); 28 µmol/min/mg (purified recombinant enzyme, reduction reaction with L-malate and NAD+); 310 µmol/min/mg (purified native enzyme, reduction reaction with oxaloacetate and NADH); 470 µmol/min/mg (purified native enzyme); 470 µmol/min/mg (purified recombinant enzyme, reduction reaction with oxaloacetate and NADH)
Subunits: peptide mass fingerprinting, overview; tetramer (4 * 33000, SDS-PAGE); tetramer (4 * 35000, native enzyme, SDS-PAGE)
Molecular weight: 33000 Da (4 * 33000, SDS-PAGE); 35000 Da (4 * 35000, native enzyme, SDS-PAGE); 150000 Da (gel filtration); 150000 Da (native enzyme, gel filtration)
pH optimum: 10
pH range: 5-11; 5.5-11 (activity range)
Temperature optimum: 80 °C (assay at); 92 °C (probably above)
Temperature range: 40-92 °C
Cloning: gene mdh, DNA and amino acid sequence determination and analysis, phylogenetic analysis, expression of the His6-tagged enzyme in Escherichia coli strain BL21(DE3); gene mdh, DNA and amino acid sequence determination and analysis, phylogenetic tree
Purification: native enzyme 103fold by two steps of anion exchange chromatography, hydrophobic interaction chromatography, and gel filtration; native enzyme 103fold to homogeneity by two steps of anion exchange chromatography, hydrophobic interaction chromatography, and gel filtration, recombinant His6-tagged enzyme by nickel affinity chromatography from Escherichia coli strain BL21(DE3)
Names used: malate dehydrogenase

Easlon, E.; Tsang, F.; Skinner, C.; Wang, C.; Lin, S.J. The malate-aspartate NADH shuttle components are novel metabolic longevity regulators required for calorie restriction-mediated life span extension in yeast (2008), Genes Dev., 22, 931-944.
Organisms: Saccharomyces cerevisiae
Protein: MDH2 (P22133) (This UniProt-ID has been deleted; isozyme Mdh1; MDH2 (P22133): Mdh2; isozyme Mdh2)
Natural substrates and products: (S)-malate + NAD+ <=> oxaloacetate + NADH + H+; the malate-aspartate NADH shuttle components are metabolic longevity regulators required for calorie restriction-mediated life span extension in yeast, the shuttle plays a major role in the activation of the downstream targets of calorie restriction such as Sir2, mechanism and regulation, detailed overview
Substrates and products: (S)-malate + NAD+ <=> oxaloacetate + NADH + H+ (mitochondrial isozyme Mdh1 preferably catalyzes the oxaloacetate formation, overview); (S)-malate + NAD+ <=> oxaloacetate + NADH + H+ (the cytoplasmic isozyme Mdh2 catalyzes preferably the malate formation, overview)
Cofactors: NAD+ (dependent on); NADH (dependent on)
Localisation: cytoplasm (Mdh2); mitochondrion (Mdh1, matrix)
Variants: isozyme Mdh1 overexpression in yeast extends life span of the organism requiring respiration and the Sir2 family, while the mdh1DELTAaat1DELTA double mutation blocks CR-mediated life span extension and also prevents the characteristic decrease in the NADH levels in the cytosolic/nuclear pool, overview
Names used: malate dehydrogenase; Mdh1; MDH2

Lagana, G.; Giacobbe, S.; Bellocco, E.; Mannucci, C.; Galtieri, A.; Ficarra, S.; Kotyk, A.; Leuzzi, U. Lactate and malate dehydrogenase in the fan-shell associated shrimp, Pontonia pinnophylax (Otto): effects of temperature and urea (2007), J. Exp. Mar. Biol. Ecol., 349, 27-34.
Organisms: Pontonia pinnophylax
Protein: inhabiting the mantle cavity of host Pinna nobilis
Natural substrates and products: (S)-malate + NAD+ <=> oxaloacetate + NADH + H+
Substrates and products: (S)-malate + NAD+ <=> oxaloacetate + NADH + H+ (enzyme activity and electrophoretic pattern of MDH and lactate dehydrogenase, EC 1.1.1.27, compared in relation to heat and urea inactivation, overview)
Cofactors: NAD+; NADH
Inhibitors (-): Urea (enzyme activity and electrophoretic pattern of MDH and lactate dehydrogenase, EC 1.1.1.27, compared in relation to heat and urea inactivation, LDH is more sensitive than MDH, overview)
Specific activity: enzyme activity and electrophoretic pattern of MDH and lactate dehydrogenase, EC 1.1.1.27, compared in relation to heat and urea inactivation, overview
Localisation: cytosol (cytosolic isozyme); mitochondrion (mitochondrial isozyme)
Subunits: enzyme activity and electrophoretic pattern of MDH and lactate dehydrogenase, EC 1.1.1.27, compared in relation to heat and urea inactivation, overview
pH optimum: 7.5 (assay at, oxaloacetate reduction)
Temperature optimum: 25 °C (assay at, oxaloacetate reduction)
Thermal stability: 65 °C (enzyme activity and electrophoretic pattern of MDH and lactate dehydrogenase, LDH EC 1.1.1.27, compared in relation to heat and urea inactivation, MDH is more sensitive than LDH, overview)
Purification: native enzyme partially by subcellular fractionation
Names used: malate dehydrogenase; MDH

Zheng, N.; Huang, B.; Xu, J.; Huang, S.; Chen, J.; Hu, X.; Ji, C.; Ying, K.; Yu, X. Cloning and expression of mitochondrial malate dehydrogenase of Clonorchis sinensis (2008), Parasitol. Res., 102, 989-995.
Organisms: Clonorchis sinensis
Protein: Q4VVC2
Natural substrates and products: (S)-malate + NAD+ <=> oxaloacetate + NADH + H+ (the NAD-dependent mitochondrial malate dehydrogenase plays pivotal roles in tricarboxylic acid and is crucial for the survival and pathogenecity of parasites)
Substrates and products: (S)-malate + NAD+ <=> oxaloacetate + NADH + H+
Cofactors: no activity with NADP(H); NAD+ (dependent on); NADH (dependent on)
Inhibitors (-): no substrate inhibition by L-malate up to 20 mM; oxaloacetate (substrate inhibition at above 0.3 mM, 37% inhibition at 1 mM)
Localisation: mitochondrion
Subunits: x * 62000, recombinant GST-tagged enzyme, SDS-PAGE
Molecular weight: 62000 Da (x * 62000, recombinant GST-tagged enzyme, SDS-PAGE)
Temperature optimum: 25 °C (assay at)
Cloning: high throughput adult worm cDNA library screening, DNA and mino acid sequence determination and analysis, expression of the GST-tagged enzyme in Escherichia coli
Purification: recombinant GST-tagged enzyme from Escherichia coli by glutathione affinity chromatography
Names used: mitochondrial malate dehydrogenase; mMDH